isethionate degradation (MetaCyc pathway; reactions matched in BKMS-react)

1. isethionate + dioxygen + reduced two electron carrier = sulfoacetaldehyde + H2O + oxidized electron carrier
   enzyme:  (EC 1.1.1)
   note: natural substrates, generic
   ids: MetaCyc RXN-4261
Gene names in square brackets are Swiss-Prot proteins with that EC number.